Published model mus_musculus: rubber biosynthesis
Organism: an organism that the file does not name
1 reaction.
The model file names no subsystems; reactions are grouped by the subsystem or pathway that their identifiers have in BiGG, VMH, KEGG or MetaCyc, so a group may be only a fragment of its pathway.

- Isopentenyl diphosphate + trans,trans-Farnesyl diphosphate <=> Pyrophosphate + trans,trans,cis-Geranylgeranyl diphosphate in the cytosol. Farnesyl diphosphate:Isopentenyl diphosphate farnesyl transferase, no gene assigned.